MNXR193526: reaction in the MetaNetX namespace

Reaction: alpha-D-GalNAc-(1->3)-alpha-D-GlcNAc-PP-Und + an NDP-D-ribose = beta-D-Ribf-(1->4)-alpha-D-GalNAc-(1->3)-alpha-D-GlcNAc-PP-Und + H(+) + a nucleoside diphosphate
Mass and charge balanced.
EC numbers: 2.4.1

The same reaction in each source database:
- MetaCyc RXN-21917: an NDP-D-ribose + alpha-D-GalNAc-(1->3)-alpha-D-GlcNAc-PP-Und => a nucleoside diphosphate + beta-D-Ribf-(1->4)-alpha-D-GalNAc-(1->3)-alpha-D-GlcNAc-PP-Und + H+
